Pathway figure: Hierarchical regulatory network controlling different cell types of Ustilago maydis
Paper: Fungal Morphogenesis, from the Polarized Growth of Hyphae to Complex Reproduction and Infection Structures. Meritxell Riquelme, et al. Microbiol Mol Biol Rev. 2018 Jun;82(2):e00068-17. PMC5968459, F10
Automatic matches of the figure's words to Homo sapiens gene names (unchecked): PRF1, TUBE1, NFYA, HAP1, RABAC1, MAPK1, MAPK3, MAPK11, MAPK12, MAPK13, MAPK14, MAPK8, MAPK9, MAPK10, ZNF395, PRKAR1A, PRKAR1B, PRKAR2A, PRKAR2B, PRKACA, PRKACB, PRKACG, RBFOX1, ROS1

Caption: Hierarchical regulatory network controlling different cell types of Ustilago maydis. During the fusion of two nonpathogenic, yeast-like sporidia, the binding of peptide pheromones to the pheromone receptor (Pra) activates a MAP kinase (MAPK) cascade, and environmental signals feed via a so-far-unidentified receptor into a cAMP-dependent protein kinase (PKA) pathway. Both pathways converge at Prf1, the central transcription factor required for mating-dependent gene expression. Prf1 is additionally regulated at the transcriptional level by the transcription factors Rop1 and Hap2, both of which are thought to be targets of the MAPK cascade. The phosphorylation of Prf1 results in the induction of the bE and bW genes; after the fusion of two sporidia, bE and bW form a heterodimeric transcription factor that is the master regulator to induce filamentous growth and pathogenic development. The central node for gene regulation at the onset of pathogenic development is the transcription factor Rbf1. rbf1 gene expression is already induced by Prf1 prior to cell fusion, but expression is boosted after cell fusion and the formation of the filamentous dikaryon by the bE/bW heterodimer. Rbf1 is sufficient to trigger the expression of all genes required for plant penetration. Among the Rbf1-induced genes are the transcription factors Biz1 and Hdp2, both of which are absolutely required for plant infection. Hdp2 and Biz1 are highly expressed at the later stages of in planta development, while rbf1 expression is barely detectable within the plant. biz1 and hdp2 are also regulated by physical cues on the plant surface via the plasma membrane receptor Sho1/Msb2. Two transcription factors specifically expressed during the biotrophic phase are Fox1, which is thought to contribute to the regulation of several effector genes, and Ros1, a regulator for the late developmental steps during spore formation.
